SERPINE1: pathway-derived functional interactions
Reactome functional interaction network. Organism: Homo sapiens.

SERPINE1 acts on [catalysis, same complex, shared input] PLAT, PLAU, PLAUR.
SERPINE1 is acted on by [activation] LRP1, VLDLR.
SERPINE1 is acted on by [expression control] GATA2, JUN.
SERPINE1 is functionally linked, without direction, to [same complex, shared input] ITGAV, ITGB3, VTN.
SERPINE1 is functionally linked, without direction, to [same complex] ITGB5.